Organism: Dothideomycetidae sp. (strain 11243) (Fungal sp. (strain No.11243))

Member: 2-oxoglutarate-dependent dioxygenase frbA, gene frbA, UniProt A0A0S6XAW4, EC 1.14.-.-
  Cofactors: Fe(2+)
  Function: 2-oxoglutarate-dependent dioxygenase; part of the gene cluster that mediates the biosynthesis of the antifungal antibiotic FR901469, an inhibitor of beta-1,3-glucansynthase, exerting antifungal activity against the pathogenes Candida albicans and Aspergillus fumigatus (PubMed:27660098). FR901469 is a cyclic depsipeptide containing 12 amino acid residues and a fatty acid chain (PubMed:27660098). The NRPS frbI contains 12 modules responsible for the formation of the depsipeptide backbone which is denoted as Acyl-Thr-Ala-Tyr-Val-4OHPro-Thr-Thr-3OHPro-threo3OHGln-Gly-Thr-Orn-OH (C71H116N14O23) (Probable). The PKS frbB is probably involved in the production of the hydrocarbon chain, and the acyl-CoA ligase frbC might be involved in the transport of the chain to the peptide product of frbI (Probable). Because FR901469 contains 3 hydroxylated amino acid residues, the 3 oxygenases frbA, frbH, and frbJ might be participating in amino acid hydroxylation (Probable). As no thioesterase domains were detected in frbI or frbB, the thioesterases frbD and frbE may instead release and cyclize the products of the NRPS and PKS, respectively (Probable).
  Evidence for the pathway: curator inference (PMID:27660098)
Member: Highly reducing polyketide synthase frbB, gene frbB, UniProt A0A0S6XH49, EC 2.3.1.-
  Function: Highly reducing polyketide synthase; part of the gene cluster that mediates the biosynthesis of the antifungal antibiotic FR901469, an inhibitor of beta-1,3-glucansynthase, exerting antifungal activity against the pathogenes Candida albicans and Aspergillus fumigatus (PubMed:27660098). FR901469 is a cyclic depsipeptide containing 12 amino acid residues and a fatty acid chain (PubMed:27660098). The NRPS frbI contains 12 modules responsible for the formation of the depsipeptide backbone which is denoted as Acyl-Thr-Ala-Tyr-Val-4OHPro-Thr-Thr-3OHPro-threo3OHGln-Gly-Thr-Orn-OH (C71H116N14O23) (Probable). The PKS frbB is probably involved in the production of the hydrocarbon chain, and the acyl-CoA ligase frbC might be involved in the transport of the chain to the peptide product of frbI (Probable). Because FR901469 contains 3 hydroxylated amino acid residues, the 3 oxygenases frbA, frbH, and frbJ might be participating in amino acid hydroxylation (Probable). As no thioesterase domains were detected in frbI or frbB, the thioesterases frbD and frbE may instead release and cyclize the products of the NRPS and PKS, respectively (Probable).
  Evidence for the pathway: curator inference (PMID:27660098)
Member: Acyl-CoA ligase frbB, gene frbC, UniProt A0A0S6XHF8, EC 6.2.1.-
  Function: Acyl-CoA ligase; part of the gene cluster that mediates the biosynthesis of the antifungal antibiotic FR901469, an inhibitor of beta-1,3-glucansynthase, exerting antifungal activity against the pathogenes Candida albicans and Aspergillus fumigatus (PubMed:27660098). FR901469 is a cyclic depsipeptide containing 12 amino acid residues and a fatty acid chain (PubMed:27660098). The NRPS frbI contains 12 modules responsible for the formation of the depsipeptide backbone which is denoted as Acyl-Thr-Ala-Tyr-Val-4OHPro-Thr-Thr-3OHPro-threo3OHGln-Gly-Thr-Orn-OH (C71H116N14O23) (Probable). The PKS frbB is probably involved in the production of the hydrocarbon chain, and the acyl-CoA ligase frbC might be involved in the transport of the chain to the peptide product of frbI (Probable). Because FR901469 contains 3 hydroxylated amino acid residues, the 3 oxygenases frbA, frbH, and frbJ might be participating in amino acid hydroxylation (Probable). As no thioesterase domains were detected in frbI or frbB, the thioesterases frbD and frbE may instead release and cyclize the products of the NRPS and PKS, respectively (Probable).
  Evidence for the pathway: curator inference (PMID:27660098)
Member: Thioesterase frbD, gene frbD, UniProt A0A0S6XGG4, EC 3.1.-.-
  Function: Thioesterase; part of the gene cluster that mediates the biosynthesis of the antifungal antibiotic FR901469, an inhibitor of beta-1,3-glucansynthase, exerting antifungal activity against the pathogenes Candida albicans and Aspergillus fumigatus (PubMed:27660098). FR901469 is a cyclic depsipeptide containing 12 amino acid residues and a fatty acid chain (PubMed:27660098). The NRPS frbI contains 12 modules responsible for the formation of the depsipeptide backbone which is denoted as Acyl-Thr-Ala-Tyr-Val-4OHPro-Thr-Thr-3OHPro-threo3OHGln-Gly-Thr-Orn-OH (C71H116N14O23) (Probable). The PKS frbB is probably involved in the production of the hydrocarbon chain, and the acyl-CoA ligase frbC might be involved in the transport of the chain to the peptide product of frbI (Probable). Because FR901469 contains 3 hydroxylated amino acid residues, the 3 oxygenases frbA, frbH, and frbJ might be participating in amino acid hydroxylation (Probable). As no thioesterase domains were detected in frbI or frbB, the thioesterases frbD and frbE may instead release and cyclize the products of the NRPS and PKS, respectively (Probable).
  Evidence for the pathway: curator inference (PMID:27660098)
Member: Thioesterase frbE, gene frbE, UniProt A0A0S6XGG5, EC 3.1.-.-
  Function: Thioesterase; part of the gene cluster that mediates the biosynthesis of the antifungal antibiotic FR901469, an inhibitor of beta-1,3-glucansynthase, exerting antifungal activity against the pathogenes Candida albicans and Aspergillus fumigatus (PubMed:27660098). FR901469 is a cyclic depsipeptide containing 12 amino acid residues and a fatty acid chain (PubMed:27660098). The NRPS frbI contains 12 modules responsible for the formation of the depsipeptide backbone which is denoted as Acyl-Thr-Ala-Tyr-Val-4OHPro-Thr-Thr-3OHPro-threo3OHGln-Gly-Thr-Orn-OH (C71H116N14O23) (Probable). The PKS frbB is probably involved in the production of the hydrocarbon chain, and the acyl-CoA ligase frbC might be involved in the transport of the chain to the peptide product of frbI (Probable). Because FR901469 contains 3 hydroxylated amino acid residues, the 3 oxygenases frbA, frbH, and frbJ might be participating in amino acid hydroxylation (Probable). As no thioesterase domains were detected in frbI or frbB, the thioesterases frbD and frbE may instead release and cyclize the products of the NRPS and PKS, respectively (Probable).
  Evidence for the pathway: curator inference (PMID:27660098)
Member: 2-oxoglutarate-dependent dioxygenase frbH, gene frbH, UniProt A0A0S6XGJ8, EC 1.14.-.-
  Function: 2-oxoglutarate-dependent dioxygenase; part of the gene cluster that mediates the biosynthesis of the antifungal antibiotic FR901469, an inhibitor of beta-1,3-glucansynthase, exerting antifungal activity against the pathogenes Candida albicans and Aspergillus fumigatus (PubMed:27660098). FR901469 is a cyclic depsipeptide containing 12 amino acid residues and a fatty acid chain (PubMed:27660098). The NRPS frbI contains 12 modules responsible for the formation of the depsipeptide backbone which is denoted as Acyl-Thr-Ala-Tyr-Val-4OHPro-Thr-Thr-3OHPro-threo3OHGln-Gly-Thr-Orn-OH (C71H116N14O23) (Probable). The PKS frbB is probably involved in the production of the hydrocarbon chain, and the acyl-CoA ligase frbC might be involved in the transport of the chain to the peptide product of frbI (Probable). Because FR901469 contains 3 hydroxylated amino acid residues, the 3 oxygenases frbA, frbH, and frbJ might be participating in amino acid hydroxylation (Probable). As no thioesterase domains were detected in frbI or frbB, the thioesterases frbD and frbE may instead release and cyclize the products of the NRPS and PKS, respectively (Probable).
  Evidence for the pathway: curator inference (PMID:27660098)
Member: FR901469 synthetase, gene frbI, UniProt A0A0S6XHH0, EC 6.3.2.-
  Function: Nonribosomal peptide synthetase; part of the gene cluster that mediates the biosynthesis of the antifungal antibiotic FR901469, an inhibitor of beta-1,3-glucansynthase, exerting antifungal activity against the pathogenes Candida albicans and Aspergillus fumigatus (PubMed:27660098). FR901469 is a cyclic depsipeptide containing 12 amino acid residues and a fatty acid chain (PubMed:27660098). The NRPS frbI contains 12 modules responsible for the formation of the depsipeptide backbone which is denoted as Acyl-Thr-Ala-Tyr-Val-4OHPro-Thr-Thr-3OHPro-threo3OHGln-Gly-Thr-Orn-OH (C71H116N14O23) (Probable). The PKS frbB is probably involved in the production of the hydrocarbon chain, and the acyl-CoA ligase frbC might be involved in the transport of the chain to the peptide product of frbI (Probable). Because FR901469 contains 3 hydroxylated amino acid residues, the 3 oxygenases frbA, frbH, and frbJ might be participating in amino acid hydroxylation (Probable). As no thioesterase domains were detected in frbI or frbB, the thioesterases frbD and frbE may instead release and cyclize the products of the NRPS and PKS, respectively (Probable).
  Evidence for the pathway: curator inference (PMID:27660098)
Member: 2-oxoglutarate-dependent dioxygenase frbJ, gene frbJ, UniProt A0A0S6XHQ0, EC 1.14.-.-
  Function: 2-oxoglutarate-dependent dioxygenase; part of the gene cluster that mediates the biosynthesis of the antifungal antibiotic FR901469, an inhibitor of beta-1,3-glucansynthase, exerting antifungal activity against the pathogenes Candida albicans and Aspergillus fumigatus (PubMed:27660098). FR901469 is a cyclic depsipeptide containing 12 amino acid residues and a fatty acid chain (PubMed:27660098). The NRPS frbI contains 12 modules responsible for the formation of the depsipeptide backbone which is denoted as Acyl-Thr-Ala-Tyr-Val-4OHPro-Thr-Thr-3OHPro-threo3OHGln-Gly-Thr-Orn-OH (C71H116N14O23) (Probable). The PKS frbB is probably involved in the production of the hydrocarbon chain, and the acyl-CoA ligase frbC might be involved in the transport of the chain to the peptide product of frbI (Probable). Because FR901469 contains 3 hydroxylated amino acid residues, the 3 oxygenases frbA, frbH, and frbJ might be participating in amino acid hydroxylation (Probable). As no thioesterase domains were detected in frbI or frbB, the thioesterases frbD and frbE may instead release and cyclize the products of the NRPS and PKS, respectively (Probable).
  Evidence for the pathway: curator inference (PMID:27660098)

Pathway: Antifungal biosynthesis in Dothideomycetidae sp. (strain 11243) (Fungal sp. (strain No.11243)).
